Increase, Oxidative Stress leads to Decrease of neuronal network function
Key event relationship 3314, AOP-Wiki
Upstream event: Increase, Oxidative Stress
Downstream event: Decrease of neuronal network function

Part of:
- Excessive iron accumulation leading to neurological disorders (AOP 501)